# Multi-pass membrane protein;Lumenal side
Organism: Homo sapiens
Source: UniProt location, features

Members (6):
- HM13, RDH5, SPPL2A, SPPL2B, SPPL2C, SPPL3